Candidate Homo sapiens genes, from OCR of the figure and alias matching: TNF, FADD, BID, BAX

Caption: Major apoptotic pathways in SGNs induced by oubain treatment. Genes that respond to intrinsic stimulation are believed to be involved in the mitochondrial pathway, and two major factors appear to be important, namely cytochrome C and apoptosis inducing factor (AIF). The pathway began with Caspase-9 activation, which was followed by executioner Caspases that resulted in proteolytic activity and nuclear damage (DNA fragmentation). The extrinsic pathway-responding genes were triggered first by cell-surface occupation of receptors belonging to the TNF/TNF R superfamily, which activate Fas causing the recruitment of Fas-associated protein with death domain (FADD). Then, Caspase-8 cleaves other pro-Caspases, which effectively initiates a Caspase cascade that ultimately drives apoptosis. Caspase-8 activation can also activate Bak, Bid, and Bax, which enhance mitochondrial damage and promote leakage of cytochrome C. Since many groups of genes are involved in the intrinsic and extrinsic pathways, many of which belong to the p53 superfamily, it was inevitable that the p53 signaling pathway was involved in ouabain-induced apoptosis.
Paper: Ouabain-Induced Apoptosis in Cochlear Hair Cells and Spiral Ganglion Neurons In Vitro . Yong Fu, et al. Biomed Res Int. 2013;2013:628064. PMC3818842, F6
Pathway figure: Major apoptotic pathways in SGNs induced by oubain treatment
